Vorinostat
Cricetulus griseus, Comparative Toxicogenomics Database, MeSH D000077337

Vorinostat results in increased activity of protein:
- RORC (PMID 30818834)
